Reaction: 15beta-hydroxyprogesterone + an oxidized ferredoxin [iron-sulfur] cluster + H2O = a reduced ferredoxin [iron-sulfur] cluster + progesterone + O2
Not balanced or not checked.

The same reaction in each source database:
- ModelSEED: O2 + 2 H+ + Progesterone + Reducedferredoxin = H2O + Oxidizedferredoxin + 15beta-Hydroxyprogesterone

Names: progesterone,reduced-ferredoxin:oxygen oxidoreductase (15beta-hydroxylating); R09587; steroid 15beta-monooxygenase
EC numbers: 1.14.15.8 (steroid 15beta-monooxygenase)
Source identifiers: ModelSEED rxn16430
MetaNetX MNXR173769
